Target: Q80H93+UBB
Organism: Homo sapiens
Identifier: complex of P0CG47_Q80H93

Regulation collected from pathway and interaction resources:
ADRM1+PSMA1+PSMA2+PSMA3+PSMA4+PSMA5+PSMA6+PSMA7+PSMB1+PSMB2+PSMB3+PSMB4+PSMB5+PSMB6+PSMB7+PSMC1+PSMC2+PSMC3+PSMC4+PSMC5+PSMC6+PSMD1+PSMD11+PSMD12+PSMD13+PSMD14+PSMD2+PSMD3+PSMD4+PSMD6+PSMD7+PSMD8+SEM1 complex inhibits Q80H93+UBB [SIGNOR; PMID 15571818]